Kim2021 - Development of a Genome-Scale Metabolic Model and Phenome Analysis of the Probiotic Escherichia coli Strain Nissle 1917 (BioModels BIOMD0000001062): genome-scale metabolic model of Escherichia coli
Publication: PMID 33672760, PMID 33672760
Escherichia coli Nissle 1917 (EcN) is an intestinal probiotic that is effective for the treatment of intestinal disorders, such as inflammatory bowel disease and ulcerative colitis. EcN is a representative Gram-negative probiotic in biomedical research and is an intensively studied probiotic. However, to date, its genome-wide metabolic network model has not been developed. Here, we developed a comprehensive and highly curated EcN metabolic model, referred to as iDK1463, based on genome comparison and phenome analysis. The model was improved and validated by comparing the simulation results with experimental results from phenotype microarray tests. iDK1463 comprises 1463 genes, 1313 unique metabolites, and 2984 metabolic reactions. Phenome data of EcN were compared with those of Escherichia coli intestinal commensal K-12 MG1655. iDK1463 was simulated to identify the genetic determinants responsible for the observed phenotypic differences between EcN and K-12. Further, the model was simulated for gene essentiality analysis and utilization of nutrient sources under anaerobic growth conditions. These analyses provided insights into the metabolic mechanisms by which EcN colonizes and persists in the gut. iDK1463 will contribute to the system-level understanding of the functional capacity of gut microbes and their interactions with microbiota and human hosts, as well as the development of live microbial therapeutics.

The model has 2984 reactions, 2112 metabolites and 1463 genes. Metabolites by compartment: cytosol 1160, periplasm 509, extracellular space 443.
The model assigns no subsystems; reactions are grouped by the KEGG pathway of their KEGG reaction, so a group may be only a fragment of its pathway.

Subsystems (reactions, genes):
- Transport reactions: 924, 476
- Reactions with no subsystem: 896, 480
- Exchange and demand reactions: 447, 0
- Purine metabolism: 93, 69
- Pyrimidine metabolism: 63, 53
- Arginine and proline metabolism: 33, 36
- Fatty acid degradation: 32, 7
- Amino sugar and nucleotide sugar metabolism: 29, 26
- Glycine, serine and threonine metabolism: 28, 35
- Pyruvate metabolism: 26, 43
- Glyoxylate and dicarboxylate metabolism: 25, 32
- Cysteine and methionine metabolism: 25, 31
- Alanine, aspartate and glutamate metabolism: 25, 32
- Carbon fixation pathways in prokaryotes: 24, 33
- Fatty acid elongation: 23, 5
- Phenylalanine, tyrosine and tryptophan biosynthesis: 21, 22
- Porphyrin and chlorophyll metabolism: 21, 21
- Fructose and mannose metabolism: 20, 22
- Pentose and glucuronate interconversions: 20, 23
- Aminoacyl-tRNA biosynthesis: 20, 21
- Methane metabolism: 19, 25
- Nicotinate and nicotinamide metabolism: 18, 17
- Fatty acid biosynthesis: 18, 12
- Glutathione metabolism: 16, 18
- Propanoate metabolism: 15, 27
- Vitamin B6 metabolism: 14, 15
- Valine, leucine and isoleucine biosynthesis: 14, 14
- Butanoate metabolism: 14, 22
- Pentose phosphate pathway: 14, 16
- One carbon pool by folate: 14, 13
- Riboflavin metabolism: 13, 13
- Carbon fixation in photosynthetic organisms: 13, 15
- Folate biosynthesis: 13, 15
- Lipopolysaccharide biosynthesis: 12, 11
- Ubiquinone and other terpenoid-quinone biosynthesis: 12, 15
- Pantothenate and CoA biosynthesis: 11, 12
- Galactose metabolism: 11, 14
- Glycolysis / Gluconeogenesis: 10, 17
- Terpenoid backbone biosynthesis: 10, 10
- Ascorbate and aldarate metabolism: 10, 14
- Sulfur metabolism: 10, 16
- Biotin metabolism: 10, 7
- Lysine degradation: 9, 12
- Lysine biosynthesis: 9, 14
- Histidine metabolism: 9, 7
- Citrate cycle (TCA cycle): 8, 12
- Starch and sucrose metabolism: 8, 8
- Nitrogen metabolism: 7, 9
- Tryptophan metabolism: 6, 7
- Peptidoglycan biosynthesis: 6, 7
- D-Glutamine and D-glutamate metabolism: 6, 9
- Glycerophospholipid metabolism: 6, 5
- Glycerolipid metabolism: 5, 7
- Valine, leucine and isoleucine degradation: 5, 6
- Thiamine metabolism: 5, 5
- Biosynthesis of siderophore group nonribosomal peptides: 5, 5
- Benzoate degradation: 4, 7
- Cyanoamino acid metabolism: 4, 6
- Streptomycin biosynthesis: 4, 6
- beta-Alanine metabolism: 4, 5
- Phenylalanine metabolism: 3, 5
- Glucosinolate biosynthesis: 3, 2
- Taurine and hypotaurine metabolism: 3, 5
- Tyrosine metabolism: 3, 5
- Butirosin and neomycin biosynthesis: 3, 5
- Inositol phosphate metabolism: 3, 3
- Biosynthesis of unsaturated fatty acids: 3, 3
- Selenocompound metabolism: 3, 2
- D-Alanine metabolism: 2, 4
- Polyketide sugar unit biosynthesis: 2, 2
- Tropane, piperidine and pyridine alkaloid biosynthesis: 2, 5
- Novobiocin biosynthesis: 2, 4
- Synthesis and degradation of ketone bodies: 2, 4
- Dioxin degradation: 1, 1
- Xylene degradation: 1, 1
- C5-Branched dibasic acid metabolism: 1, 4
- Tetracycline biosynthesis: 1, 4
- Aflatoxin biosynthesis: 1, 4
- Aminobenzoate degradation: 1, 2
- Biosynthesis of vancomycin group antibiotics: 1, 1
- Benzoxazinoid biosynthesis: 1, 2
- Isoquinoline alkaloid biosynthesis: 1, 3
- Biosynthesis of type II polyketide products: 1, 2
- Lipoic acid metabolism: 1, 1

Biomass reaction E. coli biomass objective function (iDK1463) - core - with 59.80 GAM estimate: 0.000223 10-Formyltetrahydrofolate [cytosol] + 2.6e-05 [2Fe-2S] iron-sulfur cluster [cytosol] + 0.000223 2-Octaprenyl-6-hydroxyphenol [cytosol] + 0.00026 [4Fe-4S] iron-sulfur cluster [cytosol] + 0.513689 L-Alanine [cytosol] + 0.000223 S-Adenosyl-L-methionine [cytosol] + 0.295792 L-Arginine [cytosol] + 0.241055 L-Asparagine [cytosol] + 0.241055 L-Aspartate [cytosol] + 2e-06 Biotin [cytosol] + 0.005205 Calcium [cytosol] + 0.005205 Chloride [cytosol] + 0.000576 Coenzyme A [cytosol] + 2.5e-05 Co2+ [cytosol] + 0.133508 CTP [cytosol] + 0.000709 Copper [cytosol] + 0.09158 L-Cysteine [cytosol] + 0.026166 DATP [cytosol] + 0.027017 DCTP [cytosol] + 0.027017 DGTP [cytosol] + 0.026166 DTTP [cytosol] + 0.000223 Flavin adenine dinucleotide oxidized [cytosol] + 0.006715 Fe2+ [cytosol] + 0.007808 Iron (Fe3+) [cytosol] + 0.26316 L-Glutamine [cytosol] + 0.26316 L-Glutamate [cytosol] + 0.612638 Glycine [cytosol] + 0.215096 GTP [cytosol] + 0.094738 L-Histidine [cytosol] + 0.290529 L-Isoleucine [cytosol] + 0.195193 Potassium [cytosol] + 0.019456 KDO(2)-lipid IV(A) [extracellular space] + 0.450531 L-Leucine [cytosol] + 0.343161 L-Lysine [cytosol] + 0.153686 L-Methionine [cytosol] + 0.008675 Magnesium [cytosol] + 0.000223 5,10-Methylenetetrahydrofolate [cytosol] + 0.000691 Manganese [cytosol] + 7e-06 Molybdate [cytosol] + 0.013894 Two disacharide linked murein units, pentapeptide crosslinked tetrapeptide (A2pm->D-ala) (middle of chain) [periplasm] + 0.001831 Nicotinamide adenine dinucleotide [cytosol] + 0.000447 Nicotinamide adenine dinucleotide phosphate [cytosol] + 0.013013 Ammonium [cytosol] + 0.000323 Nickel [cytosol] + 0.063814 Phosphatidylethanolamine (dihexadecanoyl, n-C16:0) [periplasm] + 0.075214 Phosphatidylethanolamine (dihexadec-9enoyl, n-C16:1) [periplasm] + 0.185265 L-Phenylalanine [cytosol] + 0.000223 Protoheme [cytosol] + 0.221055 L-Proline [cytosol] + 0.000223 Pyridoxal 5'-phosphate [cytosol] + 0.000223 Riboflavin [cytosol] + 0.215792 L-Serine [cytosol] + 0.000223 Siroheme [cytosol] + 0.004338 Sulfate [cytosol] + 9.8e-05 Succinyl-CoA [cytosol] + 0.000223 5,6,7,8-Tetrahydrofolate [cytosol] + 0.000223 Thiamine diphosphate [cytosol] + 0.253687 L-Threonine [cytosol] + 0.056843 L-Tryptophan [cytosol] + 0.137896 L-Tyrosine [cytosol] + 5.5e-05 Undecaprenyl diphosphate [cytosol] + 0.144104 UTP [cytosol] + 0.423162 L-Valine [cytosol] + 0.000341 Zinc [cytosol] + 59.9748 ATP [cytosol] + 54.4515 H2O [cytosol] => 0.773903 Diphosphate [cytosol] + 59.8 ADP [cytosol] + 59.8 H+ [cytosol] + 59.7961 Phosphate [cytosol]